Schematic descriptions of the apoptotic death pathways induced by anticancer drugs in gastric and breast cancer cells
Impact of Complex Apoptotic Signaling Pathways on Cancer Cell Sensitivity to Therapy. Ryungsa Kim, et al. Cancers (Basel). 2024 Mar;16(5). PMC10930821, F2

Schematic descriptions of the apoptotic death pathways induced by anticancer drugs in gastric and breast cancer cells. (A) In gastric cancer cells, anticancer drugs activate c-Jun N-terminal kinase (JNK)/activator protein 1 (AP-1), induce Bax, release Cyt c, and activate the caspase cascade leading to apoptotic cell death via an intrinsic pathway. AP-1 activation is involved in growth arrest- and DNA damage-inducible gene 153 (Gadd153) induction. Induced Bax and B-cell lymphoma (Bcl)-xS interact to promote this death, which involves caspase-dependent and -independent pathways. Combination therapy with anticancer drugs and antisense (AS) Bcl-2 enhances the therapeutic effect by downregulating Bcl-2 and upregulating Bax, activating a caspase cascade leading to apoptotic cell death. (B) In breast cancer cells, anticancer drugs activate extrinsic pathways via death receptor (DR)4/5 and Fas, leading to the activation of caspase-8 and Bax, release of Cyt c, activation of the caspase cascade, and ultimately apoptotic cell death. In drug-resistant cells, anticancer drugs block extrinsic pathways but activate intrinsic pathways involving the induction of Bax, Cyt c, and the caspase cascade, leading to apoptosis. Combination therapy with anticancer drugs and AS Bcl-2 enhances therapeutic efficacy through the downregulation of Bcl-2 and phosphorylated (p)Akt and upregulation of Bax, which activates the caspase cascade and leads to apoptotic cell death. Abbreviations: Casp, caspase; UPR, unfolded protein response; ER endoplasmic reticulum. This figure was custom-made by Wiley Editing Services based on our freehand drawing

Possible Homo sapiens genes, matched automatically to the figure's text: JUN, MAPK8, MAPK9, MAPK10, FOS, FOSB, JUNB, JUND, BCL2, ERVK-8, ERVK-10, ERVK-9, ERVK-21, ERVK-18, ERVK-25, ERVK-24, ERVK-19, CASP1, CASP2, CASP4, CASP5, CASP6, CASP8, CASP9, CASP10, CASP12, CASP14, CASP3, CASP7, BAX, DDIT3, FAS, FASN, HLA-DRB4, TNFRSF10A, TNFRSF10B
